Pathway figure: Replication Stress Response on a Narrow Path Between Genomic Instability and Inflammation
Paper: The Replication Stress Response on a Narrow Path Between Genomic Instability and Inflammation. Hervé Técher, et al. Front Cell Dev Biol. 2021;9:702584. PMC8270677, F2
Candidate Homo sapiens genes, from OCR of the figure and alias matching: BRCA1, MRE11, MUS81

Caption: Controlled and pathological formation of ssDNA at stalled forks. When cells are exposed to RS, ssDNA forms at stalled forks through the uncoupling of replicative helicase and polymerase activities and/or the controlled degradation of nascent DNA by MRE11 and other nucleases. The ssDNA exposed is covered by the ssDNA-binding protein RPA, which serves as platform to recruit and activate ATR-CHK1 signaling. (i) In BRCA2-deficient cells, large ssDNA gaps form as the result of uncontrolled MRE11-mediated nascent DNA degradation (hyperresection). DNA pol α and PrimPol could either fill these gaps or promote lesion bypass while creating additional gaps in the process. (ii) The ATR-CHK1 pathway represses initiation when cells are exposed to acute RS conditions (high doses of APH or HU). In the presence of ATRi, the increased number of stalled forks depletes RPA and cells suffer from replication catastrophe, an event characterized by increased ssDNA exposure and massive fork collapse. Fork breakage may also result from uncontrolled nuclease activities, such as MUS81, SLX4-1. See text for further details.
